PP4-(III) (protein phosphatase 4 - three subunits)
Signalling relations curated in SPIKE. Organism: Homo sapiens.

- Complex with members: PPP4R3B, PPP4R2, PPP4C
- Downstream: PP4-(III) inhibits (-) H2AX by dephosphorylation [Chowdhury 2008, PMID 18614045]